CGAS–STING pathway
cGAS-STING pathway in cancer biotherapy. Yang Wang, et al. Mol Cancer. 2020;19:136. PMC7472700, F1

the cGAS–STING pathway

Possible Homo sapiens genes, matched automatically to the figure's text: IFNAR2, CGAS, TRAF6, IRF9, IK, IRF3, RELB
Possible Mus musculus genes, matched automatically to the figure's text: Ifnar2, Cgas, Traf6, Irf9, Tbk1, Ik, Irf3, Relb
